RHEA:77955: cholesterol + UDP-alpha-D-galactose = cholesteryl 3-beta-D-galactoside + UDP + H(+)

Left side:
- cholesterol: CHEBI:16113; formula C27H46O, charge 0; SMILES CC(C)CCC[C@@H](C)[C@H]1CC[C@H]2[C@@H]3CC=C4C[C@@H](O)CC[C@]4(C)[C@H]3CC[C@]12C
- UDP-alpha-D-galactose [UDP-α-D-galactose(2−)]: CHEBI:66914; formula C15H22N2O17P2, charge -2; SMILES O=c1ccn([C@@H]2O[C@H](COP(=O)([O-])OP(=O)([O-])O[C@H]3O[C@H](CO)[C@H](O)[C@H](O)[C@H]3O)[C@@H](O)[C@H]2O)c(=O)[nH]1
Right side:
- cholesteryl 3-beta-D-galactoside [cholesteryl β-D-galactoside]: CHEBI:189066; formula C33H56O6, charge 0; SMILES CC(C)CCC[C@@H](C)[C@H]1CC[C@H]2[C@@H]3CC=C4C[C@@H](O[C@@H]5O[C@H](CO)[C@H](O)[C@H](O)[C@H]5O)CC[C@]4(C)[C@H]3CC[C@]12C
- UDP [UDP(3−)]: CHEBI:58223; formula C9H11N2O12P2, charge -3; SMILES O=c1ccn([C@@H]2O[C@H](COP(=O)([O-])OP(=O)([O-])[O-])[C@@H](O)[C@H]2O)c(=O)[nH]1
- H(+) [hydron]: CHEBI:15378; formula H, charge 1; SMILES [H+]
Reaction SMILES (left to right): [H][C@@]12C/C=C3/C[C@@H](O)CC[C@]3(C)[C@@]1([H])CC[C@@]1(C)[C@@]2([H])CC[C@]1([H])[C@H](C)CCCC(C)C.O=C1C=CN([C@@H]2O[C@H](COP(=O)([O-])OP(=O)([O-])O[C@H]3O[C@H](CO)[C@H](O)[C@H](O)[C@H]3O)[C@@H](O)[C@H]2O)C(=O)N1>>[H][C@@]12CC=C3C[C@@H](O[C@@H]4O[C@H](CO)[C@H](O)[C@H](O)[C@H]4O)CC[C@]3(C)[C@@]1([H])CC[C@@]1(C)[C@@]2([H])CC[C@]1([H])[C@H](C)CCCC(C)C.O=C1C=CN([C@@H]2O[C@H](COP(=O)([O-])OP(=O)([O-])[O-])[C@@H](O)[C@H]2O)C(=O)N1.[H+]
Status: approved, chemically balanced.

Enzymes curated in Swiss-Prot (1 proteins, 1 organisms):
- Borreliella burgdorferi (strain ATCC 35210 / DSM 4680 / CIP 102532 / B31) (Borrelia burgdorferi): BB_0572, Cholesterol galactosyltransferase (O51519; physiological direction left-to-right; experimental; PMID:34061884)

Literature: PMID:34061884
